Regulated entity: SLC22A9
Type: protein
Organism: Homo sapiens
Identifier: Q8IVM8
Protein name: Organic anion transporter 7

Curated causal relations that act on it:
- HNF1A (Hepatocyte nuclear factor 1-alpha) increases the expression of SLC22A9 by transcriptional regulation.
  Evidence (PMID 20829431; Homo sapiens, Hep-G2 cell): Luciferase reporter gene constructs containing the OAT5 (SLC22A10) and OAT7 (SLC22A9) promoter regions were transactivated by HNF-1 in HepG2 cells.